Organism: Homo sapiens

Receptors in cell-cell communication lists:
- FXYD2 (Sodium/potassium-transporting ATPase subunit gamma): listed by MetaLinksDB; metabolite inhibition; score 700
- KCNA10 (Potassium voltage-gated channel subfamily A member 10): listed by MetaLinksDB; metabolite inhibition
- KCNH1 (Voltage-gated delayed rectifier potassium channel KCNH1): listed by MetaLinksDB; metabolite inhibition; score 700
- KCNH8 (Voltage-gated delayed rectifier potassium channel KCNH8): listed by MetaLinksDB; metabolite inhibition
- KCNJ1 (ATP-sensitive inward rectifier potassium channel 1): listed by MetaLinksDB; metabolite inhibition
- KCNJ13 (Inward rectifier potassium channel 13): listed by MetaLinksDB; metabolite inhibition
- KCNJ14 (ATP-sensitive inward rectifier potassium channel 14): listed by MetaLinksDB; metabolite inhibition
- KCNJ15 (ATP-sensitive inward rectifier potassium channel 15): listed by MetaLinksDB; metabolite inhibition; score 726
- KCNJ2 (Inward rectifier potassium channel 2): listed by MetaLinksDB; metabolite inhibition; score 806
- KCNJ3 (G protein-activated inward rectifier potassium channel 1): listed by MetaLinksDB; metabolite inhibition
- KCNJ4 (Inward rectifier potassium channel 4): listed by MetaLinksDB; metabolite inhibition; score 851
- KCNK16 (Potassium channel subfamily K member 16): listed by MetaLinksDB; metabolite inhibition
- KCNK3 (Potassium channel subfamily K member 3): listed by MetaLinksDB; metabolite inhibition
- KCNT2 (Potassium channel subfamily T member 2): listed by MetaLinksDB; metabolite inhibition

Ligand: CE(18:1(11Z))